PHPT1
Organism: Homo sapiens
Modification: dephosphorylation
Protein name: 14 kDa phosphohistidine phosphatase

Substrates and sites (the sources may list a subunit or partner of the modifying enzyme):
KCNN4: His358 [DEPOD, SIGNOR; PMID 18796614]